UAMC00039
Homo sapiens, Comparative Toxicogenomics Database, MeSH C512119

UAMC00039 results in decreased activity of protein:
- DPP7 (PMID 16725115)

Interactions in context:
- UAMC00039 inhibits the reaction [DPP7 protein results in increased cleavage of alanylproline-4-nitroanilide] (PMID 17287297)
- UAMC00039 inhibits the reaction [[DPP7 protein results in increased cleavage of Dipeptides] which results in increased abundance of 4-nitroaniline] (PMID 16725115)
